Text mining of the figure suggests these Homo sapiens genes: MSMO1, HMGB2, KCNH6, ERG, HMGB1, ERG28

Caption: Ergosterol biosynthetic pathway. The box on the left diagrams the mevalonate pathway, which can channel products into different biosynthetic pathways. The box in the middle represents the late ergosterol pathway terminating in ergosterol. The box on the right represents an alternate pathway leading to the toxic fungistatic sterol [14α methylergosta 8-24-28 dienol]. Boxed gene names denote nonessential genes. Red names represent antifungal drugs and their targets of inhibition.
Paper: Overexpression or Deletion of Ergosterol Biosynthesis Genes Alters Doubling Time, Response to Stress Agents, and Drug Susceptibility in Saccharomyces cerevisiae. Somanon Bhattacharya, et al. mBio. 2018 Jul-Aug;9(4):e01291-18. PMC6058291, FIG 1
Pathway figure: Ergosterol biosynthetic pathway
